A KEGG ortholog group

Reactions catalysed
- Phosphonoformate + CTP <=> Phosphonoformyl-CMP + Diphosphate (R08867)

Pathways
- Phosphonate and phosphinate metabolism (map00440)
- Biosynthesis of secondary metabolites (map01110)

Functional classification
- Enzymes > 2. Transferases > 2.7  Transferring phosphorus-containing groups > 2.7.7  Nucleotidyltransferases > 2.7.7.93  this ortholog

This ortholog is phosphonoformate cytidylyltransferase.
KEGG ortholog K12908
Symbol: phpF
EC: 2.7.7.93

References
- Blodgett JA et al. Unusual transformations in the biosynthesis of the antibiotic phosphinothricin tripeptide. Nat Chem Biol 3:480-5 (2007) doi:10.1038/nchembio.2007.9
- Metcalf WW and van der Donk WA. Biosynthesis of phosphonic and phosphinic acid natural products. Annu Rev Biochem 78:65-94 (2009) doi:10.1146/annurev.biochem.78.091707.100215
